Biotin biosynthesis in Anaplasma marginale (strain Florida)

Class: Cofactor biosynthesis

Sub-pathway: biotin from 7,8-diaminononanoate
Step 2 of 2: Biotin synthase, gene bioB (AMF_742), UniProt B9KGM2, EC 2.8.1.6
  (4R,5S)-dethiobiotin + (sulfur carrier)-SH + 2 reduced [2Fe-2S]-[ferredoxin] + 2 S-adenosyl-L-methionine = (sulfur carrier)-H + biotin + 2 5'-deoxyadenosine + 2 L-methionine + 2 oxidized [2Fe-2S]-[ferredoxin] [RHEA:22060]
  Cofactors: [4Fe-4S] cluster, [2Fe-2S] cluster
  Evidence for the pathway: by sequence model
